Organism: Saccharomyces cerevisiae
Source: iPTMnet
Note: the organism is that of the substrates

Substrates (phosphorylation sites) (24):
- CDC3 (septin CDC3): S498 (PhosphoGRID); PMID 21177495
- YDR239C (uncharacterized protein): S342 (PhosphoGRID); S345 (PhosphoGRID); S348 (PhosphoGRID); PMID 18407956, 19779198, 21177495, 19795423, 19823750
- STE20 (mitogen-activated protein kinase kinase kinase kinase STE20): T217 (PhosphoGRID); PMID 17563356, 21177495
- SVL3 (Svl3p): S551 (PhosphoGRID); PMID 15665377, 17330950, 17563356, 18407956, 19684113, 19779198, 20702584, 21177495
- CBF1 (Cbf1p): T154 (PhosphoGRID); PMID 19795423, 19823750, 21177495
- RPO21 (DNA-directed RNA polymerase II core subunit RPO21): S1543 (PhosphoGRID); S1550 (PhosphoGRID); S1557 (PhosphoGRID); S1564 (PhosphoGRID); S1571 (PhosphoGRID); S1578 (PhosphoGRID); S1585 (PhosphoGRID); S1592 (PhosphoGRID); S1599 (PhosphoGRID); S1606 (PhosphoGRID); S1613 (PhosphoGRID); S1620 (PhosphoGRID); S1627 (PhosphoGRID); S1634 (PhosphoGRID); S1641 (PhosphoGRID); S1648 (PhosphoGRID); S1655 (PhosphoGRID); S1662 (PhosphoGRID); S1669 (PhosphoGRID); S1676 (PhosphoGRID); S1683 (PhosphoGRID); S1690 (PhosphoGRID); S1697 (PhosphoGRID); S1704 (PhosphoGRID); S1711 (PhosphoGRID); S1718 (PhosphoGRID); PMID 10594013, 11018013, 11751637, 12972617, 20818391, 9237170
- VTC3 (vacuolar transporter chaperone): S621 (PhosphoGRID); S622 (PhosphoGRID); T627 (PhosphoGRID); PMID 17330950, 17563356, 18407956, 19684113, 19779198, 19795423, 19823750, 20702584, 21177495
- YNR014W (uncharacterized protein): Y157 (PhosphoGRID); PMID 21177495
- ASH1 (DNA-binding transcription repressor ASH1): S465 (PhosphoGRID); S469 (PhosphoGRID); PMID 18407956, 19684113, 19779198, 20702584, 21177495
- GPM1 (phosphoglycerate mutase GPM1): S116 (PhosphoGRID); PMID 15665377, 17287358, 17330950, 17563356, 18407956, 19779198, 20702584, 21126336, 21177495
- YAR009C (truncated gag-pol fusion protein): S446 (PhosphoGRID); PMID 17330950, 17563356, 18407956, 19779198, 21177495
- MSN4 (stress-responsive transcriptional activator MSN4): S169 (PhosphoGRID); T317 (PhosphoGRID); PMID 19779198, 21177495, 17330950
- SDS24 (Sds24p): S94 (PhosphoGRID); PMID 17287358, 18407956, 19779198, 19795423, 19823750, 21177495
- SEC16 (COPII coat assembly protein SEC16): S841 (PhosphoGRID); PMID 17330950, 19684113, 21177495
- BOI1 (Boi1p): S525 (PhosphoGRID); S528 (PhosphoGRID); PMID 15665377, 17330950, 19684113, 19779198, 20702584, 21177495, 18407956
- STV1 (H(+)-transporting V0 sector ATPase subunit a): S223 (PhosphoGRID); PMID 15665377, 17330950, 17563356, 18407956, 19684113, 19779198, 20702584, 21177495
- IST2 (Ist2p): S764 (PhosphoGRID); PMID 20702584, 21177495
- CTK3 (Ctk3p): T34 (PhosphoGRID); PMID 11875433, 17563356, 20702584, 21177495
- GNP1 (glutamine permease GNP1): Y31 (PhosphoGRID); PMID 21177495
- GPD1 (glycerol-3-phosphate dehydrogenase (NAD(+)) GPD1): S24 (PhosphoGRID); S27 (PhosphoGRID); PMID 11875433, 15665377, 17330950, 18407956, 19684113, 19779198, 19795423, 19823750, 21177495, 17563356, 20702584
- TOP1 (DNA topoisomerase 1): S14 (PhosphoGRID); S15 (PhosphoGRID); PMID 17330950, 17563356, 18407956, 19684113, 19779198, 19795423, 19823750, 20702584, 21177495
- GTT3 (Gtt3p): S116 (PhosphoGRID); PMID 17330950, 17563356, 19779198, 20702584, 21177495
- SAM3 (bifunctional polyamine/amino acid permease SAM3): T21 (PhosphoGRID); PMID 21177495
- YPK1 (serine/threonine protein kinase YPK1): S51 (PhosphoGRID); PMID 17287358, 17330950, 17563356, 21177495

Enzyme: CTK1
